Caption: The insulin signaling pathway and the molecular mechanism of insulin resistance due to inflammation.
Paper: Possible Gender Influence in the Mechanisms Underlying the Oxidative Stress, Inflammatory Response, and the Metabolic Alterations in Patients with Obesity and/or Type 2 Diabetes. Martha Lucinda Contreras-Zentella, et al. Antioxidants (Basel). 2021 Nov;10(11):1729. PMC8615031, F2
Pathway figure: Possible Gender Influence in the Mechanisms Underlying the Oxidative Stress, Inflammatory Response, and the Metabolic Alterations in Patients with Obesity and/or Type 2 Diabetes
